One subsystem of iUMNK88_1353, a genome-scale metabolic model of Escherichia coli UMNK88: 8 reactions and 10 genes.

reaction | equation | compartment | EC | gene rule | PMID
Isocitrate lyase | Isocitrate -> Glyoxylate + Succinate | cytosol | 4.1.3.1 | aceA | -
Malate synthase | Acetyl-CoA + Glyoxylate + H2O -> CoA + H+ + L-Malate | cytosol | 2.3.3.9 | aceB or glcB | -
Malic enzyme (NAD) | L-Malate + NAD+ -> CO2 + NADH + Pyruvate | cytosol | 1.1.1.38, 1.1.1.39 | sfcA | -
Malic enzyme (NADP) | L-Malate + NADP+ -> CO2 + NADPH + Pyruvate | cytosol | 1.1.1.40 | UMNK88_3057 | -
Inorganic diphosphatase | H2O + Diphosphate -> H+ + 2 Phosphate | cytosol | 3.6.1.1 | surE or UMNK88_5173 or UMNK88_3099 | -
Inorganic triphosphatase | H2O + Inorganic triphosphate -> H+ + Phosphate + Diphosphate | cytosol | 3.6.1.25 | UMNK88_3099 or surE | -
Phosphoenolpyruvate carboxylase | CO2 + H2O + Phosphoenolpyruvate -> H+ + Oxaloacetate + Phosphate | cytosol | 4.1.1.31 | UMNK88_4794 | -
Phosphoenolpyruvate carboxykinase | ATP + Oxaloacetate -> ADP + CO2 + Phosphoenolpyruvate | cytosol | 4.1.1.49 | pckA | -

Subsystem: Anaplerotic Reactions